Reaction: Periplasmic lipopolysaccharide group O:9 with a short O antigen polysaccharide (MNXM1092210) + undecaprenyl diphosphate (MNXM1364680) = Periplasmic O antigen group O:9 polysaccharide with a short chain length (15 repeat units) (MNXM1092418) + Core oligosaccharide lipid A (MNXM47647)
Not balanced or not checked.
Compounds:
- Periplasmic lipopolysaccharide group O:9 with a short O antigen polysaccharide (MNXM1092210; biggM:LPS9_ST)
- undecaprenyl diphosphate (MNXM1364680; chebi:53042), C55H92O7P2, charge 0, SMILES CC(C)=CCCC(C)=CCCC(C)=CCCC(C)=CCCC(C)=CCCC(C)=CCCC(C)=CCCC(C)=CCCC(C)=CCCC(C)=CCCC(C)=CCOP(=O)(O)OP(=O)(O)O
- Periplasmic O antigen group O:9 polysaccharide with a short chain length (15 repeat units) (MNXM1092418; biggM:OA9_ST)
- Core oligosaccharide lipid A (MNXM47647; biggM:colipa), C176H307N2O100P4, charge -7, SMILES CCCCCCCCCCCCCC(=O)OC(CCCCCCCCCCC)CC(=O)OC1C(NC(=O)CC(CCCCCCCCCCC)OC(=O)CCCCCCCCCCC)C(OCC2OC(OP(=O)([O-])O)C(NC(=O)CC(O)CCCCCCCCCCC)C(OC(=O)CC(O)CCCCCCCCCCC)C2O)OC(COC2(C(=O)[O-])CC(OC3(C(=O)[O-])CC(OC4(C(=O)[O-])CC(O)C(O)C(C(O)CO)O4)C(OC4OC(C)C(O)C(O)C4O)C(C(O)CO)O3)C(OC3OC(C(O)CO)C(OP(=O)([O-])O)C(OC4OC(C(O)COC5OC(C(O)CO)C(O)C(O)C5O)C(OP(=O)([O-])O)C(OC5OC(COC6OC(CO)C(O)C(O)C6O)C(O)C(OC6OC(CO)C(O)C(O)C6OC6OC(COC7OC(C(O)CO)C(O)C(O)C7O)C(O)C(O)C6O)C5O)C4O)C3O)C(C(O)CO)O2)C1OP(=O)([O-])O

The same reaction in each source database:
- BiGG: H+ + Undecaprenyl diphosphate + Periplasmic lipopolysaccharide group O:9 with a short O antigen polysaccharide = Core oligosaccharide lipid A + Periplasmic O antigen group O:9 polysaccharide with a short chain length (15 repeat units)

Names: Short O-antigen group O:9 ligase

Source identifiers: BiGG OA9LST
MetaNetX MNXR160121
